gypenoside LXXV
Mus musculus, Comparative Toxicogenomics Database, MeSH C000719168

Gypenoside LXXV results in increased expression of protein:
- Pparg, Slc2a4 (PMID 35192202)

Gypenoside LXXV results in increased phosphorylation of protein:
- Akt1 (PMID 35192202)

Gypenoside LXXV results in increased expression of mRNA:
- Ccn2 (PMID 31018484)

Gypenoside LXXV results in decreased phosphorylation of protein:
- Irs1 (PMID 36325883)

Gypenoside LXXV affects the localization of protein:
- Slc2a4 (PMID 36325883)

Gypenoside LXXV results in decreased expression of protein:
- Tgfb1 (PMID 33050067)

Interactions in context:
- 2-chloro-5-nitrobenzanilide inhibits the reaction [gypenoside LXXV results in increased phosphorylation of AKT1 protein] (PMID 35192202)
- gypenoside LXXV inhibits the reaction [LEPR gene mutant form results in increased expression of CCL2 protein] (PMID 35192202)
- gypenoside LXXV results in increased expression of and results in increased secretion of CTGF protein (PMID 31018484)
- gypenoside LXXV inhibits the reaction [LEPR gene mutant form results in increased expression of IL1B protein] (PMID 35192202)
- gypenoside LXXV inhibits the reaction [[Lipopolysaccharides co-treated with Adenosine Triphosphate] results in increased secretion of IL1B protein] (PMID 33050067)
- gypenoside LXXV inhibits the reaction [LEPR gene mutant form results in increased expression of IL6 protein] (PMID 35192202)
- 2-chloro-5-nitrobenzanilide inhibits the reaction [gypenoside LXXV results in decreased expression of and results in decreased phosphorylation of IRS1 protein] (PMID 35192202)
- gypenoside LXXV results in decreased expression of and results in decreased phosphorylation of IRS1 protein (PMID 35192202)
- gypenoside LXXV inhibits the reaction [LEPR gene mutant form results in increased expression of TNF protein] (PMID 35192202)
- gypenoside LXXV binds to and affects the localization of NR3C2 protein (PMID 31018484)
- 2-chloro-5-nitrobenzanilide inhibits the reaction [gypenoside LXXV results in increased expression of PPARG protein] (PMID 35192202)
- gypenoside LXXV results in decreased expression of and results in decreased phosphorylation of RELA protein (PMID 33050067)
- 2-(4-morpholinyl)-8-phenyl-4H-1-benzopyran-4-one inhibits the reaction [gypenoside LXXV affects the localization of SLC2A4 protein] (PMID 36325883)
- 2-chloro-5-nitrobenzanilide inhibits the reaction [gypenoside LXXV affects the localization of SLC2A4 protein] (PMID 36325883)
- 2-chloro-5-nitrobenzanilide inhibits the reaction [gypenoside LXXV results in increased expression of SLC2A4 protein] (PMID 35192202)
- gypenoside LXXV inhibits the reaction [[Lipopolysaccharides co-treated with Adenosine Triphosphate] results in increased secretion of TNF protein] (PMID 33050067)
- gypenoside LXXV inhibits the reaction [Lipopolysaccharides results in increased expression of TNF mRNA] (PMID 33050067)

Effects on cell and tissue processes:
- gypenoside LXXV affects glucose homeostasis, in Serum (PMID 35192202, 36325883)
- gypenoside LXXV inhibits the reaction [LEPR gene mutant form results in decreased glucose homeostasis], in Serum (PMID 35192202)
- gypenoside LXXV affects glucose metabolic process, in Serum (PMID 36325883)
- gypenoside LXXV results in decreased hepatic stellate cell activation, in Liver, Hepatic Stellate Cells (PMID 33050067)
- gypenoside LXXV affects insulin metabolic process, in Serum (PMID 36325883)
- gypenoside LXXV results in decreased macrophage activation involved in immune response, in Liver, Kupffer Cells (PMID 33050067)
- gypenoside LXXV inhibits the reaction [LEPR gene mutant form results in increased positive regulation of cytokine production involved in inflammatory response], in Hippocampus (PMID 35192202)
- 2-chloro-5-nitrobenzanilide inhibits the reaction [[gypenoside LXXV results in increased positive regulation of glucose import] which results in increased uptake of Glucose], in Brain (PMID 35192202)
- [gypenoside LXXV results in increased positive regulation of glucose import] which results in increased uptake of Deoxyglucose, in Cell Line, Tumor (PMID 35192202)
- [gypenoside LXXV results in increased positive regulation of glucose import] which results in increased uptake of Glucose, in Brain (PMID 35192202, 36325883)
- PPARG affects the reaction [[gypenoside LXXV results in increased positive regulation of glucose import] which results in increased uptake of Deoxyglucose], in Cell Line, Tumor (PMID 35192202)
- 2-chloro-5-nitrobenzanilide inhibits the reaction [gypenoside LXXV affects the reaction [[LEPR gene mutant form affects regulation of cholesterol metabolic process] which results in increased abundance of Cholesterol]], in Serum (PMID 35192202)
- 2-chloro-5-nitrobenzanilide inhibits the reaction [gypenoside LXXV affects the reaction [[LEPR gene mutant form affects regulation of cholesterol metabolic process] which results in increased abundance of Cholesterol, HDL]], in Serum (PMID 35192202)
- 2-chloro-5-nitrobenzanilide inhibits the reaction [gypenoside LXXV affects the reaction [[LEPR gene mutant form affects regulation of cholesterol metabolic process] which results in increased abundance of Cholesterol, LDL]], in Serum (PMID 35192202)
- gypenoside LXXV affects the reaction [[LEPR gene mutant form affects regulation of cholesterol metabolic process] which results in increased abundance of Cholesterol], in Serum (PMID 35192202)
- gypenoside LXXV affects the reaction [[LEPR gene mutant form affects regulation of cholesterol metabolic process] which results in increased abundance of Cholesterol, HDL], in Serum (PMID 35192202)
- gypenoside LXXV affects the reaction [[LEPR gene mutant form affects regulation of cholesterol metabolic process] which results in increased abundance of Cholesterol, LDL], in Serum (PMID 35192202)
- 2-chloro-5-nitrobenzanilide inhibits the reaction [gypenoside LXXV affects the reaction [[LEPR gene mutant form affects regulation of triglyceride metabolic process] which results in increased abundance of Triglycerides]], in Serum (PMID 35192202)
- gypenoside LXXV affects the reaction [[LEPR gene mutant form affects regulation of triglyceride metabolic process] which results in increased abundance of Triglycerides], in Serum (PMID 35192202)
- gypenoside LXXV results in increased wound healing, in Epidermis (PMID 31018484)
